Pathway figure: A second-generation Bacillus cell factory for rare inositol production
Paper: A second-generation Bacillus cell factory for rare inositol production. Kosei Tanaka, et al. Bioengineered. 2014 Sep 1;5(5):331-334. PMC4156495, F1

Caption: Figure 1. Inositol metabolism in B. subtilis. Inositol metabolic pathway of B. subtilis is shown schematically to close up the reactions relevant to conversion of the three inositol stereoisomers including DCI, MI, and SI.
